archaeal chaperonin
KEGG ortholog K22447
Symbol: cct, ths

Functional classification
  KEGG Orthology (KO) > Brite Hierarchies > Protein families: genetic information processing > Chaperones and folding catalysts
  Chaperones and folding catalysts > Heat shock proteins > HSP60 / Chaperonin

Cross-references
  COG: COG0459

References
  Kapatai G et al. All three chaperonin genes in the archaeon Haloferax volcanii are individually dispensable. Mol Microbiol 61:1583-97 (2006) PMID:16968228
